Linuron
Gallus gallus, Comparative Toxicogenomics Database, MeSH D008044

Interactions in context:
- Linuron inhibits the reaction [[6-fluorotestosterone co-treated with Norgestrel] binds to and results in increased activity of AR protein] (PMID 33049310)
- Linuron binds to and results in increased activity of ESR1 protein (PMID 33049310)
